RHEA:88171: oleandomycin + ITP = oleandomycin 2'-O-phosphate + IDP + H(+)

Left side:
- oleandomycin [oleandomycin(1+)]: CHEBI:57933; formula C35H62NO12, charge 1; SMILES CO[C@H]1C[C@H](O[C@H]2[C@H](C)[C@@H](O[C@@H]3O[C@H](C)C[C@H]([NH+](C)C)[C@H]3O)[C@@H](C)C[C@@]3(CO3)C(=O)[C@H](C)[C@@H](O)[C@@H](C)[C@@H](C)OC(=O)[C@@H]2C)O[C@@H](C)[C@@H]1O
- ITP [ITP(4−)]: CHEBI:61402; formula C10H11N4O14P3, charge -4; SMILES O=c1[nH]cnc2c1ncn2[C@@H]1O[C@H](COP(=O)([O-])OP(=O)([O-])OP(=O)([O-])[O-])[C@@H](O)[C@H]1O
Right side:
- oleandomycin 2'-O-phosphate [oleandomycin 2'-O-phosphate(1−)]: CHEBI:57607; formula C35H61NO15P, charge -1; SMILES CO[C@H]1C[C@H](O[C@H]2[C@H](C)[C@@H](O[C@@H]3O[C@H](C)C[C@H]([NH+](C)C)[C@H]3OP(=O)([O-])[O-])[C@@H](C)C[C@@]3(CO3)C(=O)[C@H](C)[C@@H](O)[C@@H](C)[C@@H](C)OC(=O)[C@@H]2C)O[C@@H](C)[C@@H]1O
- IDP [IDP(3−)]: CHEBI:58280; formula C10H11N4O11P2, charge -3; SMILES O=c1[nH]cnc2c1ncn2[C@@H]1O[C@H](COP(=O)([O-])OP(=O)([O-])[O-])[C@@H](O)[C@H]1O
- H(+) [hydron]: CHEBI:15378; formula H, charge 1; SMILES [H+]
Status: approved, chemically balanced.

Enzymes curated in Swiss-Prot (1 proteins, 1 organisms):
- Escherichia coli: mphA, Macrolide 2'-phosphotransferase I protein MphA (Q47396; curator inference; PMID:2478074)

Literature: PMID:1330822
